Reaction: 5-Phospho-alpha-D-ribose 1-diphosphate + Amidophosphoribosyltransferase <-> Enzyme-ligand complex (SABIO-RK)

Escherichia coli: amidophosphoribosyltransferase (EC 2.4.2.14), purF (P0AG16). Source: Dual role for the glutamine phosphoribosylpyrophosphate amidotransferase ammonia channel. Interdomain signaling and intermediate channeling (PMID 10713115).
  - Amidophosphoribosyltransferase + 5-Phospho-alpha-D-ribose 1-diphosphate => Enzyme-ligand complex